Pathway figure: Hypothetical model to show that KSHV selectively usurps the function of the Notch signaling pathway, mediating oncogenesis
Paper: Intracellular Activated Notch1 Is Critical for Proliferation of Kaposi's Sarcoma-Associated Herpesvirus-Associated B-Lymphoma Cell Lines In Vitro. Ke Lan, et al. J Virol. 2006 Jul;80(13):6411-6419. PMC1488935, F8

Caption: Hypothetical model to show that KSHV selectively usurps the function of the Notch signaling pathway, mediating oncogenesis. In this model, LANA mediates the accumulation of Notch ICN in KSHV-positive cells through enhancement of ICN stability, either directly or indirectly. This increased level of ICN up-regulates cyclin D1, resulting in proliferation of the infected cells.
